2-hydroxy-5-chloromuconate (cpd25590) in ModelSEED biochemistry

formula C6H3ClO5, charge -2, mass 192.0; SMILES O=C([O-])/C(O)=C\C=C(\Cl)C(=O)[O-]; InChIKey NQNIOZLUWJONON-ZPUQHVIOSA-L

Synonyms: (2E,4E)-2-chloro-5-hydroxyhexa-2,4-dienedioate; 2-chloro-5-hydroxymuconate

MetaCyc CPD-9162

Formed in:
- H2O + 2-amino-5-chloromuconate <=> NH3 + 2-hydroxy-5-chloromuconate (rxn25185)
Consumed in:
- 2-hydroxy-5-chloromuconate <=> 2-oxopent-5-chloro-3-enoate (rxn20887)